SRP68: pathway-derived functional interactions
Reactome functional interaction network. Organism: Homo sapiens.

SRP68 is functionally linked, without direction, to [same complex, shared input] FAU, RPL10, RPL10A, RPL11, RPL12, RPL13, RPL13A, RPL14, RPL15, RPL17, RPL18, RPL18A, RPL19, RPL21, RPL22, RPL23, RPL23A, RPL24, RPL26, RPL27, RPL27A, RPL28, RPL29, RPL3, RPL30, RPL31, RPL32, RPL34, RPL35, RPL35A, RPL36, RPL36A, RPL37, RPL37A, RPL38, RPL39, RPL4, RPL41, RPL5, RPL6, RPL7, RPL7A, RPL8, RPL9, RPLP0, RPLP1, RPLP2, RPS10, RPS11, RPS12, RPS13, RPS14, RPS15, RPS15A, RPS16, RPS17, RPS18, RPS19, RPS2, RPS20, RPS21, RPS23, RPS24, RPS25, RPS26, RPS27, RPS27A, RPS28, RPS29, RPS3, RPS3A, RPS4X, RPS4Y1, RPS5, RPS6, RPS7, RPS8, RPS9, RPSA, SRPRA, SRPRB, UBA52.
SRP68 is functionally linked, without direction, to [same complex] SRP14, SRP19, SRP54, SRP72, SRP9.
SRP68 is functionally linked, without direction, to [shared input] DDOST, RPN1, RPN2, SEC61B, SEC61G, SSR1, SSR2, SSR3, SSR4, TRAM1.